Relations between molecules in a Homo sapiens pathway from HumanCyc.
These relations were computed from reaction records, so a cited paper may support only one of the underlying steps.

- Found in complexes with one another: BMP2, BMPR1B, BMPR2, ZFYVE16 [PMID 10232991, 11752591, 14687659, 15871923].
- Found in complexes with one another: SKI, SMAD4 [PMID 10485843, 10575014, 11752591, 17283070].

Genes (6): BMP2, BMPR1B, BMPR2, SKI, SMAD4, ZFYVE16

Pathway: BMP Signalling Pathway